EC 3.4.24.22: stromelysin 2 (BRENDA) (part 1 of 2)
Reaction: Similar to stromelysin 1, but action on collagen types III, IV and V is weak
Class: Hydrolases > Acting on peptide bonds (peptidases) > Metalloendopeptidases
Synonyms: More, Matrix metalloproteinase 10, Transin 2, Proteoglycanase 2, Transins, 2, Matrix metalloproteinase-10, MMP-10, Transformation-associated protein 34A, ST-2, stromelysin-2, MMP10, stromelysin 2

Protein:
- Homo sapiens, Rattus norvegicus, Mus musculus [Nagase 1995, Breathnach 1987, Muller 1988, Nicholson 1989, Meyer 2005, Wertz 2004, Saunders 2005, Van Themsche 2004, BRENDA reference 670198, Zhang 2007, Barksby 2006, Miyata 2007, Orbe 2007, Richardson 2009, Yen 2009, Wilkins-Port 2009, Friese 2009, Lorente 2009, Tomomatsu 2009, Boyd 2009, Komosinska-Vassev 2010, Kaner 2009, Cuadrado 2009, Wu 2011, Orbe 2011]
- further papers [Deraz 2011, Regala 2011, Liu 2012, Kadeh 2015]
- K5-IkBa mice; Mus musculus, Mus musculus ICR [Boyd 2009]
- catalytic domain, expression in Escherichia coli; Homo sapiens [Bertini 2004]
- male C57BL/6J mice; Mus musculus [Lijnen 2009]
- patients with gastric cancer; Homo sapiens [Aung 2006]
- patients with ischemic colitis; Homo sapiens [Salmela 2004]
- Mmp10 (O55123); Mus musculus, Mus musculus BALB/c, Mus musculus C57BL/6, Mus musculus C57BL/KsOlaHsd-Db/+ [Schlage 2014, Justilien 2012, Avouac 2017, Mirastschijski 2019]
- MMP10 (P09238); Homo sapiens [Heo 2010, Avouac 2017]
- TIMP1 (P01033); Homo sapiens [Batra 2012]
- TIMP2 (P16035); Homo sapiens [Batra 2013]

Natural substrates and products:
- MMP-10 is a potent activator of a number of MMP pro-enzymes, including pro-MMP-1, -7, -8, -9 and -13; Homo sapiens [Richardson 2009]
- MMPs belong to a family of over 20 neutral endopeptidases that are collectively able to cleave all extracellular matrix components as well as many non-extracellular matrix proteins. The stromelysins, MMP-3, MMP-10 and MMP-11, have a domain arrangement similar to that of collagenases, but they do not cleave interstitial collagens; Mus musculus [Lijnen 2009]
- active MMP-10 does not cleave collagen type 1 directly, it does activate the collagenase MMP-1, EC 3.4.24.7. The ability of active MMP-10 to superactivate MMP-1 creates a plasmin/MMP-10/MMP-1 proteolytic axis effectively enhances collagen type 1 degradation; Homo sapiens [Wilkins-Port 2009]
- cells resistant to protein kinase C potentiated, transcription factor p53 mediated apoptosis express a higher level of matrix metalloproteinases MMP-9 and MMP-10. Matrix metalloproteinases function confers protection from protein kinase C/p53 induced apoptosis and are implicated in tumor cell resistance; Homo sapiens [Meyer 2005]
- enzyme is involved in intestinal re-epithelialization in vivo and up-regulated by cytokines involved in wound repair; Homo sapiens [Salmela 2004]
- expression of the collagenase gene family, of which the stromelysin-2 gene is one, might play a role in cancer; Homo sapiens [Muller 1988]
- expression of transin and transin-2 in tumor cells might play a role in tumor invasion; Rattus norvegicus [Breathnach 1987]
- matrix metalloproteinase MMP-1 zymogen activation by enzyme and other serine proteases is central to endothelial cell-mediated collagen degradation and capillary tube regression in 3D collagen matrices; Homo sapiens [Saunders 2005]
- participates in activation of procollagenase proMMP-1; Homo sapiens [Nagase 1995]
- recombinant MMP-10 decreases integrin alpha3beta1-expression and cell adhesion of SV40-transformed human corneal epithelial cells, overview; Homo sapiens [Tomomatsu 2009]
- stromelysins are enzymatically active against proteoglycans, procollagenase, and fibronectin; Homo sapiens [Kaner 2009]
- the enzyme degrades a variety of extracellular matrix proteins, including collagen types III-V and fibronectin, and also activate other proteases, including MMP-1, MMP-7, MMP-8, and MMP-9; Homo sapiens [Batra 2012]
- ADAMTS-like protein 1 + H2O -> ? (i.e. punctin-1, an extracellular matrix protein. cooperative processing of ADAMTSL1 by both MMP10 and MMP2, EC 3.4.24.24); Mus musculus, Mus musculus BALB/c [Schlage 2014]
- Fibronectin + H2O -> ?; Homo sapiens [Kaner 2009]
- procollagenase + H2O -> ?; Homo sapiens [Kaner 2009]

Substrates and products:
- (7-Methoxycoumarin-4-yl)acetyl-Arg-Pro-Lys-Pro-Val-Glu-norvaline-Trp-Arg-Lys(2,4-dinitrophenyl)-NH2 + H2O -> (7-Methoxycoumarin-4-yl)acetyl-Arg-Pro-Lys-Pro-Val-Glu + norvaline-Trp-Arg-Lys(2,4-dinitrophenyl)-NH2; Homo sapiens [Nagase 1995]
- Ac-Pro-Leu-Gly-(2-mercapto-4-methyl-pentanoyl)-Leu-Gly-OC2H5 + H2O -> ?; Homo sapiens [Batra 2012]
- ADAMTS-like protein 1 + H2O -> ? (recombinant recombinant human ADAMTSL1 (isoform 1), generation of a 40 kDa N-terminal cleavage fragment, cleavage site is MPYD372.373LYHP); Mus musculus, Mus musculus BALB/c [Schlage 2014]
- Aggrecan core protein + H2O -> ?; Homo sapiens [Nagase 1995]
- Azocoll + H2O -> ?; Homo sapiens [Nagase 1995]
- Cartilage link protein + H2O -> ? (cleaved at His16-Ile17 bond); Homo sapiens [Nagase 1995]
- casein + H2O -> ?; Homo sapiens [Nicholson 1989]
- Collagen + H2O -> ? (not: type I); Homo sapiens [Nicholson 1989]
- Collagen + H2O -> ? (type III); Homo sapiens [Nicholson 1989]
- Collagen + H2O -> ? (type IV); Homo sapiens [Nagase 1995, Nicholson 1989]
- Collagen + H2O -> ? (type V); Homo sapiens [Nicholson 1989]
- collagen alpha-1(l) + H2O -> ? (cleavage site is GPPG993-/-994LAGP); Mus musculus, Mus musculus BALB/c [Schlage 2014]
- collagen alpha-2(I) + H2O -> ? (cleavage sites are GPQG871-/-872LLGA, EPGP902-/-903LGIS and GPAG991-/-992SVGP); Mus musculus, Mus musculus BALB/c [Schlage 2014]
- collagen alpha-2(v) + H2O -> ? (cleavage site is GPHG487-/-488IQGP); Mus musculus [Schlage 2014]
- Elastin + H2O -> ?; Homo sapiens [Nagase 1995]
- Fibronectin + H2O -> ?; Homo sapiens [Nicholson 1989]
- Fibronectin + H2O -> ? (negligible); Homo sapiens [Nagase 1995]
- Gelatin + H2O -> ?; Homo sapiens [Nagase 1995]
- Gelatin + H2O -> ? (type I, III and V, slight activity with type IV); Homo sapiens [Nicholson 1989]
- lysyl oxidase + H2O -> ? (cleavage site is QVFS050-/-051LLSL); Mus musculus, Mus musculus BALB/c [Schlage 2014]
- platelet-derived growth factor receptor alpha + H2O -> ? (cleavage into two fragments of about 40 and 80 kDa, cleavage site is VPAS416.417ILDL in the extracellular domain); Mus musculus [Schlage 2014]
- proMMP-1 + H2O -> MMP-1 + propeptide; Homo sapiens [Saunders 2005]

Metals and ions:
- Zinc (zinc metalloenzyme); Homo sapiens [Nagase 1995]
- Zn2+; Homo sapiens [Bertini 2004]
- Zn2+ (MMP-10 is a zinc-containing endoproteinase); Homo sapiens [Lorente 2009]
- Zn2+ (a zinc metalloproteinase); Mus musculus [Mirastschijski 2019]
- Zn2+ (the active site of the domain possesses the conserved zinc-binding motif HEXXHXXGXXH, in which the imidazole side chains of His217, His221, and His227 coordinate the catalytic zinc ion); Homo sapiens [Batra 2012]
- Zn2+ (zinc metalloproteinase); Homo sapiens, Mus musculus [Avouac 2017, Kadeh 2015]

Activators (+):
- purified proMMP-10-catalytic domain is activated overnight in the presence of the organomercurial compound 4-aminophenyl mercuric acetate; Homo sapiens [Batra 2012]

Inhibitors (-):
- the endogenous tissue inhibitors of metalloproteinases (TIMPs) regulate proteolytic activity by binding tightly to the MMP active site. While each of the four TIMPs can inhibit most MMPs, binding data reveal tremendous heterogeneity in affinities of different TIMP/MMP pairs. Identification of a group of highly conserved contacts at the heart of MMP/TIMP complexes that define the conserved mechanism of inhibition, as well as a second category of diverse adventitious contacts at the periphery of the interfaces; Homo sapiens [Batra 2013]
- 1,10-phenanthroline; Homo sapiens [Nagase 1995, Nicholson 1989]
- DTT; Homo sapiens [Nagase 1995, Nicholson 1989]
- EDTA; Homo sapiens [Nagase 1995, Nicholson 1989]
- EGTA; Homo sapiens [Nagase 1995, Nicholson 1989]
- GM6001 (a broad-spectrum MMP inhibitor); Homo sapiens [Wilkins-Port 2009]
- N-isobutyl-N-(4-methoxy-phenylsulfonyl)glycyl hydroxamic acid (i.e. NNGH, study of binding mode. Interaction of inhibitor with Zn1 atom and S1 subsite); Homo sapiens [Bertini 2004]
- PAI-1 (functions as an upstream regulator of a MMP-10-initiated collagenolytic phenotype, it blocks conversion of MMP-10 to its active form. Neutralization of endogenous PAI-1 with function blocking antibodies accelerates both collagenolysis and activation of MMP-10); Homo sapiens [Wilkins-Port 2009]
- Specific tissue inhibitor of metalloproteinases; Homo sapiens [Nicholson 1989]
- Specific tissue inhibitor of metalloproteinases (TIMP-1); Homo sapiens [Nagase 1995]
- TIMP-1; Homo sapiens [Komosinska-Vassev 2010]
- TIMP-1 (TIMP-1 from brain is upregulated in in the infarcted tissue compared to healthy control areas, overview); Homo sapiens [Cuadrado 2009]
- TIMP-1 (increased levels in severe sepsis); Homo sapiens [Lorente 2009]
- TIMP-2 (highly produced in brain microvessels); Homo sapiens [Cuadrado 2009]
- TIMP-2 (relationships between MMP-10 and TIMP-2 serum profiles, overview); Homo sapiens [Komosinska-Vassev 2010]
- tissue inhibitor of metalloproteinases 1 (TIMP-1, the protein is expressed in HEK 293E cells, enzyme binding structure analysis and mechanism of inhibition, detailed overview and comparison to stromelysin-1, EC 3.4.24.17); Homo sapiens [Batra 2012]
- tissue inhibitor of metalloproteinases 2 (TIMP-2, conserved mechanism of inhibition, interactions and conformation analysis, and structural changes induced by complex formation with the enzyme's catalytic domain, detailed overview); Homo sapiens [Batra 2013]
- tissue inhibitor of metalloproteinases 2 (TIMP-2, the protein is expressed in HEK 293E cells); Homo sapiens [Batra 2012]

Ki:
- inhibition kinetics using the isolated enzyme's catalytic domain, overview; Homo sapiens [Batra 2012]
- 0.0000011 mM for tissue inhibitor of metalloproteinases 1 (catalytic enzyme domain, pH 7.0, 37°C); Homo sapiens [Batra 2012]
- 0.0000058 mM for tissue inhibitor of metalloproteinases 2 (catalytic enzyme domain, pH 7.0, 37°C); Homo sapiens [Batra 2012]

KM:
- enzyme cleavage site specificity and kinetics, overview; Mus musculus [Schlage 2014]
- 0.023 mM for (7-Methoxycoumarin-4-yl)acetyl-Arg-Pro-Lys-Pro-Val-Glu-norvaline-Trp-Arg-Lys(2,4-dinitrophenyl)-NH2; Homo sapiens [Nagase 1995]

kcat:
- 3.8 s-1 for (7-Methoxycoumarin-4-yl)acetyl-Arg-Pro-Lys-Pro-Val-Glu-norvaline-Trp-Arg-Lys(2,4-dinitrophenyl)-NH2; Homo sapiens [Nagase 1995]

Function:
- MMP-10 is not associated with keratinocyte apoptosis or atypia; Mus musculus [Boyd 2009]
- biologic functions and differentially expressed genes identified by microarray analysis in patients with SSc-associated PH as compared to SSc patients without PH and healthy controls, overview; Homo sapiens [Avouac 2017]
- enzyme cleavage site specificity, overview; Mus musculus [Schlage 2014]
- gene expression of interleukin-1, nerve growth factor, and tumour necrosis factor-alpha does not correlate with matrix metalloproteinase-10 in human nucleus pulposus, but expression of substance P does correlate with MMP-10 expression, overview; Homo sapiens [Richardson 2009]
- interleukin-10 positively correlates with inhibitor TIMP-1 and MMP-10 in sepsis patients; Homo sapiens [Lorente 2009]
- overexpression of matrix metalloproteinase 10 is associated with poor survival in patients with early stage of esophageal squamous cell carcinoma. Although the overexpression of MMP10 is not significantly associated with disease-specific survival rate for all tested esophageal squamous cell carcinomas, it is significantly associated with poorer disease-specific survival in early stage of esophageal squamous cell carcinomas; Homo sapiens [Liu 2012]
- peptide specific affinity-purified antibodies. Antibody cross-reactivity due to the extreme similarity between MMP-3 (EC 3.4.24.17) and MMP-10 proteins, lab-made antibodies for MMP-10 (D248/6 or IW13); Mus musculus [Mirastschijski 2019]
- strong positive correlation between tumor Mmp10 expression and metastatic behavior in many human tumor types; Mus musculus [Justilien 2012]
- the active site of the domain possesses the conserved zinc-binding motif HEXXHXXGXXH, in which the imidazole side chains of His217, His221, and His227 coordinate the catalytic zinc ion, and Glu218 is positioned to function as a general acid/base in the hydrolysis reaction; Homo sapiens [Batra 2012]
- transcriptional regulation of MMP-10 by Ets transcription factors; Homo sapiens [Heo 2010]
- evolution (despite their similar substrate specificities, the stromelysins show differential patterns of transcriptional regulation and tissue distribution that hint at distinct physiological functions in processes such as skeletal development, wound healing, and vascular remodeling); Homo sapiens [Batra 2012]
- evolution (sequence comparisons of MMP-3 (EC 3.4.22.17) and MMP-10, high similarity); Mus musculus [Mirastschijski 2019]
- malfunction (MMP-10 may be important in the initial stages of squamous cell cancer progression and induced in the stroma relating to the general host-response reaction to skin cancer. Contribution of MMP-10 to squamous cell cancer development in the FVB/NTg(KRT5-Nfkbia)3Rto mouse line, overview); Mus musculus [Boyd 2009]
- malfunction (MMP-10 plays a critical role in VEGF-induced angiogenesis, overview); Homo sapiens [Heo 2010]
- malfunction (Mmp10 knockout mice show a significant reduction in lung tumor number and size after urethane exposure or genetic activation of oncogenic Kras); Mus musculus [Regala 2011]
- malfunction (RNAi-mediated knockdown of Mmp10 leads to a loss of stem cell marker gene expression and inhibition of oncosphere growth, clonal expansion, and transformed growth in vitro. Enzyme Mmp10-deficient cultures show a severe defect in tumor initiation); Mus musculus [Justilien 2012]
- malfunction (association between MMP-9, MMP-10, TIMP-1, and MMP-9/TIMP-1 ratios and parameters of sepsis severity, overview); Homo sapiens [Lorente 2009]
- malfunction (ectopic overexpression of MMP-10 promotes the invasion of head and neck squamous cell carcinoma cells, and knockdown of MMP-10 suppressed the invasion of head and neck squamous cell carcinoma cells); Homo sapiens [Deraz 2011]
- malfunction (the gene for matrix metalloproteinase 10 is the most significantly upregulated gene in patients with systemic sclerosis (SSc)-associated pulmonary hypertension (PH). Lack of effect of MMP10 blockade on the development and severity of pulmonary fibrosis but reversal of PH in Fra-2-Tg mice, lung expression patterns. Substantial increase in the levels of MMP10 in the remodeled vessels of Fra-2-Tg mice, efficacy of MMP10 inhibition on the development of PH in Fra-2-Tg mice. MMP10 inhibition acts through the regulation of cell proliferation and apoptosis to alleviate vascular remodeling and the signs of PH); Mus musculus [Avouac 2017]
- malfunction (the gene for matrix metalloproteinase 10 is the most significantly upregulated gene in patients with systemic sclerosis (SSc)-associated pulmonary hypertension (PH). MMP10 inhibition acts through the regulation of cell proliferation and apoptosis to alleviate vascular remodeling and the signs of PH); Homo sapiens [Avouac 2017]
- metabolism (MMP-10 is a potent activator of a number of MMP pro-enzymes, including pro-MMP-1, -7, -8, -9 and -13); Homo sapiens [Richardson 2009]
- metabolism (fibroblast secretome cleavage analysis, analysis of the MMP10 substrate degradome, overview); Mus musculus [Schlage 2014]
- metabolism (matrix metalloproteinases (MMPs) play central roles in vertebrate tissue development, remodeling, and repair. The endogenous tissue inhibitors of metalloproteinases (TIMPs) regulate proteolytic activity by binding tightly to the MMP active site. While each of the four TIMPs can inhibit most MMPs, binding data reveal tremendous heterogeneity in affinities of different TIMP/MMP pairs); Homo sapiens [Batra 2013]
- physiological function (MMP-10 efficiently reduces infarct size in experimental stroke by enhancing fibrinolysis via a thrombin-activatable fibrinolysis inhibitormediated mechanism); Mus musculus [Orbe 2011]
- physiological function (MMP-10 may be important in the initial stages of squamous cell cancer progression and induced in the stroma relating to the general host-response reaction to skin cancer. MMP-10 is expressed in Bowen's disease); Homo sapiens [Boyd 2009]
- physiological function (MMP-10 plays an important role in the invasion and metastasis of head and neck squamous cell carcinoma); Homo sapiens [Deraz 2011]
- physiological function (matrix metalloproteinases play a role in infectious diseases through extracellular matrix degradation, which favors the migration of immune cells from the bloodstream to sites of inflammation); Homo sapiens [Lorente 2009]
- physiological function (role for MMP-10 in the TGF-beta- and EGF-stimulated collagen remodelling process); Homo sapiens [Wilkins-Port 2009]
- physiological function (role for the enzyme in the maintenance, tumorigenicity, and proliferation of mouse lung cancer stem-like cells, overview); Mus musculus [Justilien 2012]
- physiological function (the enzyme functions in skeletal development, wound healing, and vascular remodeling. It is also implicated in lung tumorigenesis and tumor progression. Regulation of enzyme MMP-10 by tissue inhibitors of metalloproteinases); Homo sapiens [Batra 2012]
- physiological function (the enzyme performs ectodomain shedding of platelet-derived growth factor receptor alpha as well as sequential processing of type I collagen); Mus musculus [Schlage 2014]
- physiological function (the enzyme plays an important role in esophageal squamous cell carcinoma progression in the early stage); Homo sapiens [Liu 2012]

Expression:
- strong positive correlation between tumor Mmp10 expression and metastatic behavior in many human tumor types; Mus musculus [Justilien 2012]
- down-regulated (MMP-10 expression is downregulated with age, overview); Homo sapiens [Komosinska-Vassev 2010]
- down-regulated (PD98059 and SP600125, ERK and JNK inhibitors, respectively, repress VEGF-induced MMP-10 expression to mRNA expression levels lower than the basal expression of MMP-10); Homo sapiens [Heo 2010]
- down-regulated (stromelysin-2 is slightly downregulated in obese adipose tissue compared to non-obese adipose tissue); Mus musculus [Lijnen 2009]
- up-regulated (Mmp10 is overexpressed in lung tumors induced by either the smoke carcinogen urethane or oncogenic Kras); Mus musculus [Regala 2011]
- up-regulated (VEGF165 induces MMP-10 expression about 2fold. LY294002 inhibits VEGF-induced MMP-10 expression, indicating the involvement of PI3K in VEGF-induced MMP-10 expression); Homo sapiens [Heo 2010]
- up-regulated (enhanced collagen degradation, in case of epithelial-to-mesenchymal transition stimulated by transforming growth factor-beta as well as epidermal growth factor receptor, is coupled to a significant increase in matrix metalloproteinase MMP-10 expression and is involved a proteolytic axis composed of plasmin, MMP-10, and MMP-1, ec 3.4.24.7); Homo sapiens [Wilkins-Port 2009]
- up-regulated (high expression of MMP-10 is frequently observed and is significantly correlated with the invasiveness and metastasis in head and neck squamous cell carcinoma cases); Homo sapiens [Deraz 2011]
- up-regulated (increased MMP-10 levels in severe sepsis); Homo sapiens [Lorente 2009]
- up-regulated (loss or knockdown of transcription factor CHF1/Hey2 in vascular smooth muscle cells leads to increased expression and activity of MMP10 at baseline. CHF1/Hey2 regulates MMP10 expression through multiple E boxes); Mus musculus [Wu 2011]
- up-regulated (neuronal MMP-10 is upregulated after stroke in brain in the infarcted tissue compared to healthy control areas, overview); Homo sapiens [Cuadrado 2009]
- up-regulated (the gene for matrix metalloproteinase 10 is the most significantly upregulated gene in patients with systemic sclerosis (SSc)-associated pulmonary hypertension (PH)); Homo sapiens, Mus musculus [Avouac 2017]

Localisation:
- cytoplasm; Homo sapiens [Zhang 2007, Miyata 2007]
- cytoplasm (overexpressed MMP10 localizes to the cytoplasm); Homo sapiens, Mus musculus [Avouac 2017]
- extracellular; Homo sapiens, Mus musculus [Richardson 2009, Friese 2009, Lorente 2009, Komosinska-Vassev 2010, Kaner 2009, Kadeh 2015, Mirastschijski 2019]
- extracellular (a secreted metalloproteinase); Homo sapiens [Batra 2012]
- extracellular (the enzyme is secreted); Homo sapiens [Cuadrado 2009]
- extracellular matrix; Homo sapiens [Lorente 2009, Kaner 2009]

References:
[Nagase 1995] Nagase, H. Human stromelysins 1 and 2 (1995), Methods Enzymol., 248, 449-470.
[Breathnach 1987] Breathnach, R.; Matrisian, L.M.; Gesnel, M.C.; Staub, A.; Leroy, P. Sequences coding for part of oncogene-induced transin are highly conserved in a related rat gene (1987), Nucleic Acids Res., 15, 1139-1151.
[Muller 1988] Muller, D.; Quantin, B.; Gesnel, M.C.; Millon-Collard, R.; Abecassis, J.; Breathnach, R. The collagenase gene family in humans consists of at least four members (1988), Biochem. J., 253, 187-192.
[Nicholson 1989] Nicholson, R.; Murphy, G.; Breathnach, R. Human and rat malignant-tumor-associated mRNAs encode stromelysin-like metalloproteinases (1989), Biochemistry, 28, 5195-5203.
[Meyer 2005] Meyer, E.; Vollmer, J.Y.; Bovey, R.; Stamenkovic, I. Matrix metalloproteinases 9 and 10 inhibit protein kinase C-potentiated, p53-mediated apoptosis (2005), Cancer Res., 65, 4261-4272.
[Wertz 2004] Wertz, K.; Seifert, N.; Hunziker, P.B.; Riss, G.; Wyss, A.; Lankin, C.; Goralczyk, R. beta-Carotene inhibits UVA-induced matrix metalloprotease 1 and 10 expression in keratinocytes by a singlet oxygen-dependent mechanism (2004), Free Radic. Biol. Med., 37, 654-670.
[Saunders 2005] Saunders, W.B.; Bayless, K.J.; Davis, G.E. MMP-1 activation by serine proteases and MMP-10 induces human capillary tubular network collapse and regression in 3D collagen matrices (2005), J. Cell Sci., 118, 2325-2340.
[Van Themsche 2004] Van Themsche, C.; Alain, T.; Kossakowska, A.E.; Urbanski, S.; Potworowski, E.F.; St-Pierre, Y. Stromelysin-2 (matrix metalloproteinase 10) is inducible in lymphoma cells and accelerates the growth of lymphoid tumors in vivo (2004), J. Immunol., 173, 3605-3611.
[Bertini 2004] Bertini, I.; Calderone, V.; Fragai, M.; Luchinat, C.; Mangani, S.; Terni, B. Crystal structure of the catalytic domain of human matrix metalloproteinase 10 (2004), J. Mol. Biol., 336, 707-716.
[BRENDA reference 670198] BRENDA reference 670198 
[Aung 2006] Aung, P.P.; Oue, N.; Mitani, Y.; Nakayama, H.; Yoshida, K.; Noguchi, T.; Bosserhoff, A.K.; Yasui, W. Systematic search for gastric cancer-specific genes based on SAGE data: melanoma inhibitory activity and matrix metalloproteinase-10 are novel prognostic factors in patients with gastric cancer (2006), Oncogene, 25, 2546-2557.
[Salmela 2004] Salmela, M.T.; Pender, S.L.; Karjalainen-Lindsberg, M.L.; Puolakkainen, P.; Macdonald, T.T.; Saarialho-Kere, U. Collagenase-1 (MMP-1), matrilysin-1 (MMP-7), and stromelysin-2 (MMP-10) are expressed by migrating enterocytes during intestinal wound healing (2004), Scand. J. Gastroenterol., 39, 1095-1104.
[Zhang 2007] Zhang, X.; Zhu, S.; Luo, G.; Zheng, L.; Wei, J.; Zhu, J.; Mu, Q.; Xu, N. Expression of MMP-10 in lung cancer (2007), Anticancer Res., 27, 2791-2795.
[Barksby 2006] Barksby, H.E.; Milner, J.M.; Patterson, A.M.; Peake, N.J.; Hui, W.; Robson, T.; Lakey, R.; Middleton, J.; Cawston, T.E.; Richards, C.D.; Rowan, A.D. Matrix metalloproteinase 10 promotion of collagenolysis via procollagenase activation: implications for cartilage degradation in arthritis (2006), Arthritis Rheum., 54, 3244-3253.
[Miyata 2007] Miyata, Y.; Iwata, T.; Maruta, S.; Kanda, S.; Nishikido, M.; Koga, S.; Kanetake, H. Expression of matrix metalloproteinase-10 in renal cell carcinoma and its prognostic role (2007), Eur. Urol., 52, 791-797.
[Orbe 2007] Orbe, J.; Montero, I.; Rodriguez, J.A.; Beloqui, O.; Roncal, C.; Paramo, J.A. Independent association of matrix metalloproteinase-10, cardiovascular risk factors and subclinical atherosclerosis (2007), J. Thromb. Haemost., 5, 91-97.
[Richardson 2009] Richardson, S.M.; Doyle, P.; Minogue, B.M.; Gnanalingham, K.; Hoyland, J.A. Increased expression of matrix metalloproteinase-10, nerve growth factor and substance P in the painful degenerate intervertebral disc (2009), Arthritis Res. Ther., 11, R126.
[Lijnen 2009] Lijnen, H.R.; Van Hoef, B.; Rodriguez, J.A.; Paramo, J.A. Stromelysin-2 (MMP-10) deficiency does not affect adipose tissue formation in a mouse model of nutritionally induced obesity (2009), Biochem. Biophys. Res. Commun., 389, 378-381.
[Yen 2009] Yen, C.Y.; Chen, C.H.; Chang, C.H.; Tseng, H.F.; Liu, S.Y.; Chuang, L.Y.; Wen, C.H.; Chang, H.W. Matrix metalloproteinases (MMP) 1 and MMP10 but not MMP12 are potential oral cancer markers (2009), Biomarkers, 14, 244-249.
[Wilkins-Port 2009] Wilkins-Port, C.E.; Ye, Q.; Mazurkiewicz, J.E.; Higgins, P.J. TGF-beta1 + EGF-initiated invasive potential in transformed human keratinocytes is coupled to a plasmin/MMP-10/MMP-1-dependent collagen remodeling axis: role for PAI-1 (2009), Cancer Res., 69, 4081-4091.
[Friese 2009] Friese, R.S.; Rao, F.; Khandrika, S.; Thomas, B.; Ziegler, M.G.; Schmid-Schoenbein, G.W.; OConnor, D.T. Matrix metalloproteinases: discrete elevations in essential hypertension and hypertensive end-stage renal disease (2009), Clin. Exp. Hypertens., 31, 521-533.
[Lorente 2009] Lorente, L.; Martin, M.M.; Labarta, L.; Diaz, C.; Sole-Violan, J.; Blanquer, J.; Orbe, J.; Rodriguez, J.A.; Jimenez, A.; Borreguero-Leon, J.M.; Belmonte, F.; Medina, J.C.; Lliminana, M.C.; Ferrer-Agueero, J.M.; Ferreres, J.; Mora, M.L.; Lubillo, S.; Sanchez, M.; Barrios, Y.; Sierra, A.; Paramo, J.A. Matrix metalloproteinase-9, -10, and tissue inhibitor of matrix metalloproteinases-1 blood levels as biomarkers of severity and mortality in sepsis (2009), Crit. Care, 13, R158.
[Tomomatsu 2009] Tomomatsu, T.; Takamura, Y.; Kubo, E.; Akagi, Y. Aldose reductase inhibitor counteracts the attenuated adhesion of human corneal epithelial cells induced by high glucose through modulation of MMP-10 expression (2009), Diabetes Res. Clin. Pract., 86, 16-23.
[Boyd 2009] Boyd, S.; Virolainen, S.; Paerssinen, J.; Skoog, T.; van Hogerlinden, M.; Latonen, L.; Kylloenen, L.; Toftgard, R.; Saarialho-Kere, U. MMP-10 (Stromelysin-2) and MMP-21 in human and murine squamous cell cancer (2009), Exp. Dermatol., 18, 1044-1052.
[Komosinska-Vassev 2010] Komosinska-Vassev, K.; Olczyk, P.; Winsz-Szczotka, K.; Kuznik-Trocha, K.; Klimek, K.; Olczyk, K. Age- and gender-dependent changes in connective tissue remodeling: physiological differences in circulating MMP-3, MMP-10, TIMP-1 and TIMP-2 Level (2010), Gerontology, 57, 44-52.
[Heo 2010] Heo, S.H.; Choi, Y.J.; Ryoo, H.M.; Cho, J.Y. Expression profiling of ETS and MMP factors in VEGF-activated endothelial cells: role of MMP-10 in VEGF-induced angiogenesis (2010), J. Cell. Physiol., 224, 734-742.
[Kaner 2009] Kaner, R.J.; Santiago, F.; Crystal, R.G. Up-regulation of alveolar macrophage matrix metalloproteinases in HIV1(+) smokers with early emphysema (2009), J. Leukoc. Biol., 86, 913-922.
[Cuadrado 2009] Cuadrado, E.; Rosell, A.; Penalba, A.; Slevin, M.; Alvarez-Sabin, J.; Ortega-Aznar, A.; Montaner, J. Vascular MMP-9/TIMP-2 and neuronal MMP-10 up-regulation in human brain after stroke: a combined laser microdissection and protein array study (2009), J. Proteome Res., 8, 3191-3197.
[Wu 2011] Wu, L.; Chien, W.M.; Hartman, M.E.; Moussavi-Harami, F.; Liu, Y.; Chin, M.T. Regulation of MMP10 expression by the transcription factor CHF1/Hey2 is mediated by multiple E boxes (2011), Biochem. Biophys. Res. Commun., 415, 662-668.
[Orbe 2011] Orbe, J.; Barrenetxe, J.; Rodriguez, J.A.; Vivien, D.; Orset, C.; Parks, W.C.; Birkland, T.P.; Serrano, R.; Purroy, A.; Martinez de Lizarrondo, S.; Angles-Cano, E.; Paramo, J.A. Matrix metalloproteinase-10 effectively reduces infarct size in experimental stroke by enhancing fibrinolysis via a thrombin-activatable fibrinolysis inhibitor-mediated mechanism (2011), Circulation, 124, 2909-2919.
[Deraz 2011] Deraz, E.M.; Kudo, Y.; Yoshida, M.; Obayashi, M.; Tsunematsu, T.; Tani, H.; Siriwardena, S.B.; Kiekhaee, M.R.; Qi, G.; Iizuka, S.; Ogawa, I.; Campisi, G.; Lo Muzio, L.; Abiko, Y.; Kikuchi, A.; Takata, T. MMP-10/stromelysin-2 promotes invasion of head and neck cancer (2011), PLoS ONE, 6, e25438.
[Regala 2011] Regala, R.; Justilien, V.; Walsh, M.; Weems, C.; Khoor, A.; Murray, N.; Fields, A. Matrix metalloproteinase-10 promotes Kras-mediated bronchio-alveolar stem cell expansion and lung cancer formation (2011), PLoS ONE, 6, e26439.
[Liu 2012] Liu, H.; Qin, Y.; Bi, J.; Guo, A.; Fu, L.; Guan, X. Overexpression of matrix metalloproteinase 10 is associated with poor survival in patients with early stage of esophageal squamous cell carcinoma (2012), Dis. Esophagus, 25, 656-663.
[Batra 2012] Batra, J.; Robinson, J.; Soares, A.; Fields, A.; Radisky, D.; Radisky, E. Matrix metalloproteinase-10 (MMP-10) interaction with tissue inhibitors of metalloproteinases TIMP-1 and TIMP-2: Binding studies and crystal structure (2012), J. Biol. Chem., 287, 15935-15946.
[Schlage 2014] Schlage, P.; Egli, F.; Nanni, P.; Wang, L.; Kizhakkedathu, J.; Apte, S.; Keller, U. Time-resolved analysis of the matrix metalloproteinase 10 substrate degradome (2014), Mol. Cell. Proteomics, 13, 580-593.
[Justilien 2012] Justilien, V.; Regala, R.; Tseng, I.; Walsh, M.; Batra, J.; Radisky, E.; Murray, N.; Fields, A. Matrix metalloproteinase-10 is required for lung cancer stem cell maintenance, tumor initiation and metastatic potential (2012), PLoS ONE, 7, e35040.
[Batra 2013] Batra, J.; Soares, A.; Mehner, C.; Radisky, E. Matrix metalloproteinase-10/TIMP-2 structure and analyses define conserved core interactions and diverse exosite interactions in MMP/TIMP complexes (2013), PLoS ONE, 8, e75836.
[Avouac 2017] Avouac, J.; Guignabert, C.; Hoffmann-Vold, A.M.; Ruiz, B.; Dorfmuller, P.; Pezet, S.; Amar, O.; Tu, L.; Van Wassenhove, J.; Sadoine, J.; Launay, D.; Elhai, M.; Cauvet, A.; Subramaniam, A.; Resnick, R.; Hachulla, E.; Molberg, Oe.; Kahan, A.; Humbert, M.; Allanore, Y. Role of stromelysin 2 (matrix metalloproteinase 10) as a novel mediator of vascular remodeling underlying pulmonary hypertension associated with systemic sclerosis (2017), Arthritis Rheumatol., 69, 2209-2221 .
[Kadeh 2015] Kadeh, H.; Heydari, F.; Saravani, S.; Ghodsi, I.N. Protein expression of stromelysin-2 in head and neck squamous cell carcinomas (2015), Asian Pac. J. Cancer Prev., 16, 7843-7846 .
[Mirastschijski 2019] Mirastschijski, U.; Dinesh, N.; Baskaran, S.; Wedekind, D.; Gavrilovic, J.; Murray, M.Y.; Bevan, D.; Kelm, S. Novel specific human and mouse stromelysin-1 (MMP-3) and stromelysin-2 (MMP-10) antibodies for biochemical and immunohistochemical analyses (2019), Wound Repair Regen., 27, 309-323 .